Geranylhydroquinone
KEGG compound C10793

[Properties]
- Formula: C16H22O2
- Exact mass: 246.1620
- Mol weight: 246.34

[Reactions]
- Geranyl-hydroxybenzoate <=> Geranylhydroquinone (R09041)
- Geranylhydroquinone + [Reduced NADPH---hemoprotein reductase] + Oxygen <=> 3''-Hydroxy-geranylhydroquinone + [Oxidized NADPH---hemoprotein reductase] + H2O (R09042, EC 1.14.14.174, 1.14.13.116)
- Geranylhydroquinone <=> Dihydroshikonofuran (R09045)

[Pathways]
- Ubiquinone and other terpenoid-quinone biosynthesis (map00130)
- Biosynthesis of secondary metabolites (map01110)

[Cross-references]
- CAS: 10457-66-6
- PubChem: 12976
- ChEBI: 24233
- KNApSAcK: C00002650
- J-GLOBAL: J40.428D
